Signed signalling graph, receptors to effectors. Organism: Homo sapiens.

PAX6 activates (+) INS; IAPP; GCK; PDX1
NKX2-2 activates (+) INS; IAPP; GCK
HNF1A activates (+) HNF4G; HNF4A; FOXA3
FOXA3 activates (+) Transcription regulation
HNF4G activates (+) Transcription regulation
NEUROD1 activates (+) INS; IAPP; GCK
GCK activates (+) Glycolysis
MAFA activates (+) INS; PDX1
INS activates (+) Glucose metabolism
ONECUT1 activates (+) HNF1B; NEUROG3
HNF1B activates (+) Transcription regulation
HES1 inhibits (-) NEUROG3
NEUROG3 activates (+) PAX4; NKX2-2; PAX6; NEUROD1
NEUROD1 activates (+) Transcription regulation
PAX6 activates (+) Transcription regulation
NKX2-2 activates (+) NKX6-1
NKX6-1 activates (+) Transcription regulation
PAX4 activates (+) Transcription regulation
HHEX activates (+) PDX1
MNX1 activates (+) PDX1
FOXA2 activates (+) PDX1
PDX1 activates (+) NKX6-1; HNF4A
HNF4A activates (+) SLC2A2; PKLR
PKLR activates (+) Glycolysis
SLC2A2 activates (+) Sugar transport
ONECUT1 activates (+) PDX1
PDX1 activates (+) NR5A2
NR5A2 activates (+) Transcription regulation

Genes (24): FOXA2, FOXA3, GCK, HES1, HHEX, HNF1A, HNF1B, HNF4A, HNF4G, IAPP, INS, MAFA, MNX1, NEUROD1, NEUROG3, NKX2-2, NKX6-1, NR5A2, ONECUT1, PAX4, PAX6, PDX1, PKLR, SLC2A2

Pathway: Maturity onset diabetes of the young